Pathway: ADP-L-glycero-beta-D-manno-heptose biosynthesis
Organism: Pseudomonas putida (strain ATCC 700007 / DSM 6899 / JCM 31910 / BCRC 17059 / LMG 24140 / F1)

Class: Nucleotide-sugar biosynthesis

Sub-pathway: ADP-L-glycero-beta-D-manno-heptose from D-glycero-beta-D-manno-heptose 7-phosphate
Step 1 of 4: Bifunctional protein HldE, gene hldE (Pput_4806), UniProt A5W9W6, EC 2.7.1.167, 2.7.7.70
  D-glycero-beta-D-manno-heptose 7-phosphate + ATP = D-glycero-beta-D-manno-heptose 1,7-bisphosphate + ADP + H(+) [RHEA:27473]
  D-glycero-beta-D-manno-heptose 1-phosphate + ATP + H(+) = ADP-D-glycero-beta-D-manno-heptose + diphosphate [RHEA:27465]
  Evidence for the pathway: by sequence model
Step 3 of 4: Bifunctional protein HldE, gene hldE (Pput_4806), UniProt A5W9W6, EC 2.7.1.167, 2.7.7.70
  D-glycero-beta-D-manno-heptose 7-phosphate + ATP = D-glycero-beta-D-manno-heptose 1,7-bisphosphate + ADP + H(+) [RHEA:27473]
  D-glycero-beta-D-manno-heptose 1-phosphate + ATP + H(+) = ADP-D-glycero-beta-D-manno-heptose + diphosphate [RHEA:27465]
  Evidence for the pathway: by sequence model
